Left side:
- 2-oxobutanoate: CHEBI:16763; formula C4H5O3, charge -1; SMILES CCC(=O)C(=O)[O-]
- L-methionine [L-methionine zwitterion]: CHEBI:57844; formula C5H11NO2S, charge 0; SMILES CSCC[C@H]([NH3+])C(=O)[O-]
Right side:
- (2S)-2-aminobutanoate [L-α-aminobutyrate zwitterion]: CHEBI:74359; formula C4H9NO2, charge 0; SMILES CC[C@H]([NH3+])C(=O)[O-]
- 4-methylsulfanyl-2-oxobutanoate [4-methylthio-2-oxobutanoate]: CHEBI:16723; formula C5H7O3S, charge -1; SMILES CSCCC(=O)C(=O)[O-]
Reaction SMILES (left to right): CCC(=O)C(=O)[O-].CSCC[C@H]([NH3+])C(=O)[O-]>>CC[C@H]([NH3+])C(=O)[O-].CSCCC(=O)C(=O)[O-]
Status: approved, chemically balanced.

Enzymes curated in Swiss-Prot (1 proteins, 1 organisms):
- Aedes aegypti (Yellowfever mosquito) (Culex aegypti): KAT, Kynurenine aminotransferase (Q17CS8; experimental; PMID:15556614)

Literature: PMID:15556614

These participants make up RHEA:66120: 2-oxobutanoate + L-methionine = (2S)-2-aminobutanoate + 4-methylsulfanyl-2-oxobutanoate
